Pathway figure: Hh signaling conditions the milieu to support metastasis of breast cancer cells to the bone
Paper: The Hedgehog Pathway Conditions the Bone Microenvironment for Osteolytic Metastasis of Breast Cancer. Shamik Das, et al. Int J Breast Cancer. 2012;2012:298623. PMC3262601, F1
Candidate Homo sapiens genes, from OCR of the figure and alias matching: CCND1, CCND3, SPP1, CCND2

Caption: Hh signaling conditions the milieu to support metastasis of breast cancer cells to the bone. Depicted here is the first of the two microenvironments, the milieu of the primary tumor. Hh signaling in the tumor cells impacts the stromal cells in the environment, which in turn amplify paracrine Hh signaling by producing growth factors that propel epithelial-mesenchymal transition. Concomitantly, secreted, soluble proteins produced by the primary tumor contribute towards conditioning the secondary site for the arrival of the tumor cells.
